Psma5: innate immunity interactions
Curated in InnateDB. Organism: Mus musculus.

Psma5 interacts with Irf8 (physical association; Psma5 dna). chromatin immunoprecipitation array, macrophage, ascites, PMID 21731497